Ortholog: p21-activated kinase 3
KEGG ortholog K05733
Symbol: PAK3, MRX30
EC: 2.7.11.1

## Pathways
* ErbB signaling pathway (map04012)
* Ras signaling pathway (map04014)
* Axon guidance (map04360)
* Focal adhesion (map04510)
* IgSF CAM signaling (map04517)
* T cell receptor signaling pathway (map04660)
* Regulation of actin cytoskeleton (map04810)
* Pathogenic Escherichia coli infection (map05130)
* Salmonella infection (map05132)
* Human immunodeficiency virus 1 infection (map05170)
* Renal cell carcinoma (map05211)

## Diseases
* X-linked intellectual developmental disorder (H00480)

## Functional classification
* KEGG Orthology (KO) > Brite Hierarchies > Protein families: metabolism > Protein kinases
* Enzymes > 2. Transferases > 2.7  Transferring phosphorus-containing groups > 2.7.11  Protein-serine/threonine kinases > 2.7.11.1  non-specific serine/threonine protein kinase
* Protein kinases > Serine/threonine kinases: STE group > STE20 family

## Genes in model organisms
* Homo sapiens (human): PAK3
* Mus musculus (house mouse): Pak3
* Rattus norvegicus (rat): Pak3

## References
* Allen KM et al. PAK3 mutation in nonsyndromic X-linked mental retardation. Nat Genet 20:25-30 (1998) PMID:9731525
